Relations of Homo sapiens LINC00208 in Comparative Toxicogenomics Database, through Pathway Commons

LINC00208 is affected by bisphenol A [PMID 31601247].